Compound: Cefoxitin
KEGG compound C06887

## Properties
Formula: C16H17N3O7S2
Exact mass: 427.0508
Mol weight: 427.46

## Comment
Same as: D02345

## Cross-references
CAS: 35607-66-0
PubChem: 9104
ChEBI: 209807
PDB-CCD: CFX[PDBj]
J-GLOBAL: J17.441F
